RNMT-activating mini protein
KEGG ortholog K18708
Symbol: FAM103A1

Functional classification
- KEGG Orthology (KO) > Brite Hierarchies > Protein families: genetic information processing > Messenger RNA biogenesis
- Messenger RNA biogenesis > Eukaryotic type > mRNA processing factors > 5' end processing > Capping factors

Genes in model organisms
- Homo sapiens (human): RAMACL, RAMAC
- Mus musculus (house mouse): Ramacl, Gm4199, Ramac
- Drosophila melanogaster (fruit fly): CG13807
- Caenorhabditis elegans (nematode): B0205.8
- Rattus norvegicus (rat): Ramac

References
- Gonatopoulos-Pournatzis T et al. RAM/Fam103a1 is required for mRNA cap methylation. Mol Cell 44:585-96 (2011) PMID:22099306
